Organism: Escherichia coli (strain ATCC 8739 / DSM 1576 / NBRC 3972 / NCIMB 8545 / WDCM 00012 / Crooks)

Sub-pathway: indole and pyruvate from L-tryptophan
Step 1 of 1: Tryptophanase, gene tnaA (EcolC_4286), UniProt B1IX30, EC 4.1.99.1
  L-tryptophan + H2O = indole + pyruvate + NH4(+) [RHEA:19553]
  Cofactors: pyridoxal 5'-phosphate
  Evidence for the pathway: by sequence model

Pathway: L-tryptophan degradation via pyruvate pathway (amino-acid degradation) in Escherichia coli (strain ATCC 8739 / DSM 1576 / NBRC 3972 / NCIMB 8545 / WDCM 00012 / Crooks).
